RUBIN_LBD38-FN/WT-FN_DN
Arabidopsis thaliana, PlantGSEA

Down-regulated by lbd38 FN vs. WT FN (Dataset 2 PubmedID:19933203)

Collection: Literature

Genes (15):
AT4G15680, AT4G36700, FRO3, AT5G64120, CYP81D11, CYP81D1, AT4G22470, KCS12, AT1G09500, bHLH39, AT2G17740, ORG1, AT1G49050, WRKY45, BXL1
